FRAT1 (frequently rearranged in advanced T-cell lymphomas)
Signalling relations curated in SPIKE. Organism: Homo sapiens.

Member of: FRAT (family)
Upstream: PKA (PRKA) inhibits (-) FRAT1 by phosphorylation [Hagen 2006, PMID 16982607]
Downstream: FRAT1 inhibits (-) GSK3B by physical interaction [Hagen 2006, PMID 16982607] [Wang 2008, PMID 18498136]
Interacts with: DVL1 [PMID 1042896, 10428961, 15681612]; DVL3 [PMID 10428961]; GSK3B [PMID 10428961, 16982607]